Organism: Homo sapiens

Receptors in cell-cell communication lists:
- ADRA1A (Alpha-1A adrenergic receptor): listed by OmniPath ligrecextra, Pavlicev 2017
- ADRA1B (Alpha-1B adrenergic receptor): listed by OmniPath ligrecextra, Pavlicev 2017
- ADRA1D (Alpha-1D adrenergic receptor): listed by OmniPath ligrecextra, Pavlicev 2017
- ADRA2A (Alpha-2A adrenergic receptor): listed by OmniPath ligrecextra, Pavlicev 2017
- ADRA2B (Alpha-2B adrenergic receptor): listed by OmniPath ligrecextra, Pavlicev 2017
- ADRA2C (Alpha-2C adrenergic receptor): listed by OmniPath ligrecextra, Pavlicev 2017
- ADRB1 (Beta-1 adrenergic receptor): listed by OmniPath ligrecextra, Pavlicev 2017
- ADRB2 (Beta-2 adrenergic receptor): listed by OmniPath ligrecextra, Pavlicev 2017
- ADRB3 (Beta-3 adrenergic receptor): listed by OmniPath ligrecextra, Pavlicev 2017

Ligand: PNMT
Protein name: Phenylethanolamine N-methyltransferase